TRIM47-activity-on-ILF3
Organism: Homo sapiens
Type: Gene Ontology causal activity model

Activities:
1. kinase activity, enabled by EIF2AK2 [PMID 21123651]
   input: ILF3 [PMID 21123651]
   occurs in: cytoplasm [PMID 21123651]
   directly positively regulates (+) step 4 (ILF3 virus receptor activity) [PMID 21123651]
2. protein binding, enabled by HAVCR2 [PMID 34110282]
   input: ILF3 [PMID 34110282]
   directly positively regulates (+) step 3 (TRIM47 ubiquitin protein ligase activity) [PMID 34110282]
3. ubiquitin protein ligase activity, enabled by TRIM47 [PMID 34110282]
   input: ILF3 [PMID 34110282]
   directly negatively regulates (-) step 4 (ILF3 virus receptor activity) [PMID 34110282]
4. virus receptor activity, enabled by ILF3 [PMID 21123651]

Gene products: EIF2AK2, HAVCR2, ILF3, TRIM47